Relations of Homo sapiens PPP1R10 in Comparative Toxicogenomics Database, through Pathway Commons
Pathway Commons computed the links between genes from records about chemicals. Many just mean that two genes share a chemical or a treatment in the cited papers.

PPP1R10 has its state changed by OGA.
PPP1R10 is affected by Arsenic [PMID 25304211]; Enterolactone [PMID 19167446]; FR900359 [PMID 37730182]; Lactic Acid [PMID 30851411]; Selenium [PMID 19244175]; Silver [PMID 26014281]; T-2 toxin [PMID 34581912]; Vincristine [PMID 23649840]; Vitamin E [PMID 19244175]; Zinc deficiency [PMID 18593933]; acetaldehyde [PMID 23416264]; acrylamide [PMID 32763439]; aristolochic acid A [PMID 33212167]; atrazine [PMID 22378314]; bathocuproine disulfonic acid [PMID 15477007]; benzene [PMID 19162166]; benzo[a]pyrene [PMID 27901495]; caffeine [PMID 35688186]; cannabidiol [PMID 33244087]; cinnamaldehyde [PMID 17178418]; cisplatin [PMID 27594783]; copper(II) sulfate [PMID 19549813]; coumarin [PMID 35688186]; coumestrol [PMID 19167446]; crocidolite asbestos [PMID 18687144].
PPP1R10 is affected by cyclosporin A [PMID 25562108]; dieldrin [PMID 31068361]; disodium selenite [PMID 18175754]; doxorubicin [PMID 29803840]; enzyme inhibitor [PMID 23301498]; genistein [PMID 20884965]; iron dichloride [PMID 35984750]; ivermectin [PMID 32959892]; lead(0) [PMID 28903495]; methylmercury chloride [PMID 28001369]; nickel atom [PMID 23195993, 25583101]; paracetamol [PMID 21420995]; pyrrolidine dithiocarbamate [PMID 15477007]; raloxifene hydrochloride [PMID 16497877]; ribonucleotide; rotenone [PMID 29955902]; silicon dioxide [PMID 19073995, 25351596]; sodium arsenite [PMID 34032870]; sodium dodecyl sulfate [PMID 31734321]; tunicamycin [PMID 22378314]; vanadyl sulfate [PMID 16330358]; vanillin [PMID 17178418].